Caption: Human purine synthesis pathway. Abbreviations: ATP—adenosine triphosphate; ADP—adenosine diphosphate; AMP—adenosine monophosphate; H2O—water; Mg—magnesium; P—phosphate; PPi—pyrophosphate; THF—tetrahydrofuran
Paper: Purine Nucleotide Precursors in Preventing Myocardial Ischemia–Reperfusion Injury. Pawel Tomasz Musial, et al. Int J Mol Sci. 2025 Nov;26(21). PMC12607839, F2
Pathway figure: Human purine synthesis pathway
